Organism: Homo sapiens
Source: PhosphoSitePlus regulatory sites

Modified sites with a known effect (14):
- Y52 phosphorylation: VQKKPTMyPEWKSTF | function: activity, inhibited | process: apoptosis, altered | PMID 11927579
- Y64 phosphorylation: STFDAHIyEGRVIQI | function: activity, inhibited; phosphorylation | process: apoptosis, altered; apoptosis, induced | note: ERK phosphorylation/activation | PMID 11927579; 18434324
- T141 phosphorylation: EDEAKFPtMNRRGAI | function: enzymatic activity, induced | PMID 19366211
- Y155 phosphorylation: IKQAKIHyIKNHEFI | function: intracellular localization | process: apoptosis, induced | PMID 28237688
- Y187 phosphorylation: WGLNKQGyKCRQCNA | domain C1_1 | function: activity, inhibited; phosphorylation | process: apoptosis, altered; apoptosis, induced | note: ERK phosphorylation/activation | PMID 11927579; 18434324
- T295 phosphorylation: AEALNQVtQRASRRS | function: enzymatic activity, induced | PMID 19366211
- S299 phosphorylation: NQVTQRAsRRSDSAS | function: intracellular localization | note: localizes to the plasma and nuclear membrane | PMID 17603046
- Y313 phosphorylation: SSEPVGIyQGFEKKT | function: sumoylation; molecular association, regulation; protein conformation; enzymatic activity, altered; phosphorylation | process: carcinogenesis, induced; apoptosis, altered; cell motility, induced; cell growth, induced; apoptosis, inhibited; signaling pathway regulation; transcription, inhibited | note: induces mitochondrial membrane potential; inhibits ROS level | PMID 16982614; 17126298; 21730054; 24260357; 25755284; 26876198; 33318039; 34089566; 36862682; 38347536
- Y334 phosphorylation: MQDNSGTyGKIWEGS | function: molecular association, regulation; enzymatic activity, induced | process: apoptosis, induced | protein binding: Src (induced) | note: Y334 phosphorylation increases clevage of PKCD into active catalytic domain. ; DKD-507A activity activity is rescued by Src-dependent Y334 phosphorylation | PMID 17658731; 28784722
- S359 phosphorylation: HKVLGKGsFGKVLLG | domain Pkinase | function: enzymatic activity, altered | note: Y313 indirectly decreases phosphorylation in the kinase domain ATP-positioning loop at Ser359 | PMID 25755284
- Y374 phosphorylation: ELKGRGEyFAIKALK | domain Pkinase | function: protein stabilization; receptor recycling, induced; intracellular localization; enzymatic activity, induced | process: carcinogenesis, induced; cell growth, induced; signaling pathway regulation | note: prevents EGFR degradation and induces its recycling, induces EGFR signaling, induces RTK activation | PMID 33411917
- K475 sumoylation: GIIYRDLkLDNVLLD | function: sumoylation; protein stabilization | process: apoptosis, induced | note: promotes apoptosis induced by H2O2; phosphorylation induces sumoylation which reciprocally induces phosphorylation | PMID 34089566
- T507 phosphorylation: FGESRAStFCGTPDY | domain Pkinase | function: sumoylation; intracellular localization; phosphorylation; enzymatic activity, induced | process: carcinogenesis, induced; apoptosis, altered; cell growth, induced; signaling pathway regulation | PMID 12393602; 16505477; 18652571; 21730054; 24632950; 28784722; 31511386; 33318039; 34089566
- S645 phosphorylation: LNEKARLsYSDKNLI | domain Pkinase_C | function: sumoylation; intracellular localization | process: carcinogenesis, induced | PMID 28237688; 34089566; 34155348

Protein: PRKCD (protein kinase C delta)
Protein type: EC 2.7.11.13; KINASE; Kinase, protein; Nuclear receptor co-regulator; Protein kinase, AGC; Protein kinase, Ser/Thr (non-receptor); Protein kinase, tyrosine (non-receptor); Tumor suppressor
UniProt: Q05655
